EC 1.1.1.405: ribitol-5-phosphate 2-dehydrogenase (NADP+) (BRENDA)
Synonyms: ACS1, Bcs1, bifunctional ribulose 5-phosphate reductase/CDP-ribitol pyrophosphorylase, ribulose-5-P reductase, ribulose-5-phosphate reductase, TarIJ, TarJ
KEGG pathways: Pentose and glucuronate interconversions
MetaCyc pathways: erythritol biosynthesis I; poly(ribitol phosphate) wall teichoic acid biosynthesis I (B. subtilis); poly(ribitol phosphate) wall teichoic acid biosynthesis II (S. aureus); type IV lipoteichoic acid biosynthesis (S. pneumoniae)

Protein in Haemophilus influenzae: acs1 (Q48154) (additionally catalyzes reaction of ribitol-5-phosphate cytidylyltransferase, EC 2.7.7.40) [Follens 1999]; bcs1 (Q48230) (additionally catalyzes the reaction of ribitol-5-phosphate cytidylyltransferase, EC 2.7.7.40) [Zolli 2001]; studied in [Pereira 2004]
Substrates and products in Haemophilus influenzae: D-ribitol 5-phosphate + NADP+ <=> D-ribulose 5-phosphate + NADPH + H+ [Follens 1999]; D-ribulose 5-phosphate + NADPH + H+ <=> D-ribitol 5-phosphate + NADP+ [Follens 1999]; the dehydrogenase activity of Acs1 is specific for ribulose 5-phosphate and NADPH in one direction and for ribitol 5-phosphate and NADP+ in the other direction. The activity is about twofold higher with ribulose 5-phosphate as the substrate than with ribose 5-phosphate. No substrate: xylulose 5-phosphate [Follens 1999]; D-arabinose 5-phosphate + NADPH + H+ -> ? + NADP+ [Zolli 2001]; D-erythrose 4-phosphate + NADPH + H+ -> ? + NADP+ [Zolli 2001]; D-ribose 5-phosphate + NADPH + H+ -> ? + NADP+ [Zolli 2001]; D-ribulose + NADPH + H+ -> D-ribitol + NADP+ [Zolli 2001]; D-ribulose 5-phosphate + NADPH + H+ -> D-ribitol 5-phosphate + NADP+ [Zolli 2001]; D-xylulose 5-phosphate + NADH + H+ -> ? + NAD+ [Zolli 2001]; the synthase first catalyzes the reduction of D-ribulose 5-phosphate followed by cytidylyl transfer to D-ribitol 5-phosphate, with a 650fold kinetic preference for cytidylyl transfer to D-ribitol 5-phosphate over D-ribulose 5-phosphate [Zolli 2001]; D-ribulose 5-phosphate + NADPH + H+ -> D-ribitol 5-phosphate + NADP+ (the data suggest that NADPH binds first and ribulose 5-phosphate binds second. Bifunction enzyme catalyzing the reactions of EC 1.1.1.137 and EC 2.7.7.40, ordered bi-bi mechanism) [Pereira 2004]
Activators (+) in Haemophilus influenzae: CTP (marked stimulation, presence of 50 mM CTP decreases the Km value for ribulose 5-phosphate from 400 to 50 microM) [Follens 1999]; not stimulated by UTP, ATP, GTP, ADP, or dCTP [Follens 1999]
Inhibitors (-) in Haemophilus influenzae: not inhibitory: 0.5 mM ribitol 5-phosphate or 0.5 mM NADP+ [Follens 1999]; 2-[5-Amino-2-(4-fluoro-phenyl)-6-oxo-6H-pyrimidin-1-yl]-N-(1-benzyl-2-oxo-2-thiazol-2-yl-ethyl)-acetamide [Pereira 2004]; D-ribitol 5-phosphate [Pereira 2004]; NADP+ (competitive versus NADPH) [Pereira 2004]
Ki in Haemophilus influenzae: for 2-[5-Amino-2-(4-fluoro-phenyl)-6-oxo-6H-pyrimidin-1-yl]-N-(1-benzyl-2-oxo-2-thiazol-2-yl-ethyl)-acetamide (Ki(intercept) and Ki(slope)-values) [Pereira 2004]
KM in Haemophilus influenzae: 0.01 mM for NADPH (pH 7.1, 30°C) [Follens 1999]; 0.05 mM for D-ribitol 5-phosphate (presence of CTP, pH 7.1, 30°C) [Follens 1999]; 0.4 mM for D-ribitol 5-phosphate (pH 7.1, 30°C) [Follens 1999]; 0.017 mM for NADPH (mutant R18A, pH 7.2, 25°C) [Zolli 2001]; 0.038 mM for (2R,3R)-2,3-dihydroxy-4-oxobutyl-phosphate (wild-type, pH 7.2, 25°C) [Zolli 2001]; 0.039 mM for NADPH (mutant K386A, pH 7.2, 25°C) [Zolli 2001]; 0.044 mM for NADPH (wild-type, pH 7.2, 25°C) [Zolli 2001]; 0.076 mM for D-ribulose 5-phosphate (wild-type, pH 7.2, 25°C) [Zolli 2001]; 0.19 mM for D-ribulose 5-phosphate (mutant K386A, pH 7.2, 25°C) [Zolli 2001]; 0.27 mM for D-ribulose 5-phosphate (mutant R18A, pH 7.2, 25°C) [Zolli 2001]; 0.6 mM for NADH (wild-type, pH 7.2, 25°C) [Zolli 2001]; 1.1 mM for D-ribulose (wild-type, pH 7.2, 25°C) [Zolli 2001]; 2.2 mM for D-ribose 5-phosphate (wild-type, pH 7.2, 25°C) [Zolli 2001]; 3 mM for D-arabinose 5-phosphate (wild-type, pH 7.2, 25°C) [Zolli 2001]; 3.5 mM for D-xylulose 5-phosphate (wild-type, pH 7.2, 25°C) [Zolli 2001]; 0.00706 mM for NADPH [Pereira 2004]; 0.106 mM for ribulose 5-phosphate [Pereira 2004]
kcat in Haemophilus influenzae: 0.32 s-1 for D-ribulose 5-phosphate (mutant K386A, pH 7.2, 25°C) [Zolli 2001]; 0.5 s-1 for (2R,3R)-2,3-dihydroxy-4-oxobutyl-phosphate (wild-type, pH 7.2, 25°C) [Zolli 2001]; 2.3 s-1 for D-arabinose 5-phosphate (wild-type, pH 7.2, 25°C) [Zolli 2001]; 3.6 s-1 for D-xylulose 5-phosphate (wild-type, pH 7.2, 25°C) [Zolli 2001]; 3.6 s-1 for D-ribulose (wild-type, pH 7.2, 25°C) [Zolli 2001]; 4.1 s-1 for D-ribose 5-phosphate (wild-type, pH 7.2, 25°C) [Zolli 2001]; 6.8 s-1 for D-ribulose 5-phosphate (mutant R18A, pH 7.2, 25°C) [Zolli 2001]; 22 s-1 for NADPH (wild-type, pH 7.2, 25°C) [Zolli 2001]; 22 s-1 for D-ribulose 5-phosphate (wild-type, pH 7.2, 25°C) [Zolli 2001]; 0.03-0.55 s-1 for NADPH [Pereira 2004]; 7.41 s-1 for NADPH [Pereira 2004]
kcat/KM in Haemophilus influenzae: 0.00008 mM-1 s-1 for D-arabinose 5-phosphate (wild-type, pH 7.2, 25°C) [Zolli 2001]; 0.0001 mM-1 s-1 for D-xylulose 5-phosphate (wild-type, pH 7.2, 25°C) [Zolli 2001]; 0.0002 mM-1 s-1 for D-ribose 5-phosphate (wild-type, pH 7.2, 25°C) [Zolli 2001]; 0.0002 mM-1 s-1 for D-ribulose 5-phosphate (mutant K386A, pH 7.2, 25°C) [Zolli 2001]; 0.0003 mM-1 s-1 for D-ribulose (wild-type, pH 7.2, 25°C) [Zolli 2001]; 0.0008 mM-1 s-1 for NADPH (mutant K386A, pH 7.2, 25°C) [Zolli 2001]; 0.0013 mM-1 s-1 for (2R,3R)-2,3-dihydroxy-4-oxobutyl-phosphate (wild-type, pH 7.2, 25°C) [Zolli 2001]; 0.0025 mM-1 s-1 for D-ribulose 5-phosphate (mutant R18A, pH 7.2, 25°C) [Zolli 2001]; 0.029 mM-1 s-1 for D-ribulose 5-phosphate (wild-type, pH 7.2, 25°C) [Zolli 2001]; 0.04 mM-1 s-1 for NADPH (mutant R18A, pH 7.2, 25°C) [Zolli 2001]; 0.05 mM-1 s-1 for NADPH (wild-type, pH 7.2, 25°C) [Zolli 2001]
Specific activity in Haemophilus influenzae: 0.73 µmol/min/mg (substrate D-ribulose 5-phosphate, pH 8.5, 30°C) [Follens 1999]; 2.87 µmol/min/mg (substrate D-ribulose 5-phosphate, presence of CTP, pH 8.5, 30°C) [Follens 1999]
Function in Haemophilus influenzae: physiological function (Acs1 encodes a bifunctional enzyme that converts ribulose 5-phosphate into ribitol 5-phosphate and further into CDP-ribitol, the activated precursor form for incorporation of ribitol 5-phosphate into the Haemophilus influenzae type a capsular polysaccharide) [Follens 1999]
Variants in Haemophilus influenzae: K386A (mutant impaired for reduction of D-ribulose. Equimolar mixtures of mutants K386A and R18A are efficient for bifunctional catalysis) [Zolli 2001]; R18A (mutant impaired for cytidylyl transfer. Equimolar mixtures of mutants K386A and R18A are efficient for bifunctional catalysis) [Zolli 2001]
Subunits in Haemophilus influenzae: x * 53000, SDS-PAGE [Follens 1999]; dimer (2 * 53190, calculation from amino acid composition) [Pereira 2004]
Molecular weight in Haemophilus influenzae: 53000 Da (x * 53000, SDS-PAGE) [Follens 1999]; 53190 Da (2 * 53190, calculation from amino acid composition) [Pereira 2004]; 106400 Da (amino acid composition) [Pereira 2004]
pH optimum in Haemophilus influenzae: 7-8.4 (broad) [Follens 1999]
Stability in Haemophilus influenzae: 23°C, at 0.3 mg/ml in the presence of 20 mM HEPES, pH 7.1, 1 mM DTT, and 0.5 mg of BSA/ml, ribitol 5-phosphate dehydrogenase activity decreases to about 50% of the initial activity after 2 h [Follens 1999]
Cloning in Haemophilus influenzae: expression in ERscherichia coli [Follens 1999]; expression in Escherichia coli [Zolli 2001]
Names used in Haemophilus influenzae: ACS1 [Follens 1999]; bifunctional ribulose 5-phosphate reductase/CDP-ribitol pyrophosphorylase [Follens 1999, Zolli 2001]; Bcs1 [Zolli 2001, Pereira 2004]

Protein in Staphylococcus aureus: studied in [Pereira 2004]
Substrates and products in Staphylococcus aureus: D-ribulose 5-phosphate + NADPH + H+ -> D-ribitol 5-phosphate + NADP+ (tarI encodes an orthologue of the cytidylyltransferase domain of Bcs1 from Haemophilus influenzae and tarJ encodes an analogue of the reductase domain of Bcs1, TarI and TyrJ form a functional CDP-ribitol synthase complex. Release and free diffusion of the intermediate ribitol 5-phosphate without channelling between active sites, ordered bi-bi mechanism) [Pereira 2004]
Inhibitors (-) in Staphylococcus aureus: 2-[5-Amino-2-(4-fluoro-phenyl)-6-oxo-6H-pyrimidin-1-yl]-N-(1-benzyl-2-oxo-2-thiazol-2-yl-ethyl)-acetamide [Pereira 2004]; D-ribitol 5-phosphate [Pereira 2004]; NADP+ (competitive versus NADPH) [Pereira 2004]
Ki in Staphylococcus aureus: for 2-[5-Amino-2-(4-fluoro-phenyl)-6-oxo-6H-pyrimidin-1-yl]-N-(1-benzyl-2-oxo-2-thiazol-2-yl-ethyl)-acetamide (Ki(intercept) and Ki(slope)-values) [Pereira 2004]
KM in Staphylococcus aureus: 0.00674 mM for NADPH [Pereira 2004]; 0.0285 mM for ribulose 5-phosphate [Pereira 2004]
kcat in Staphylococcus aureus: 0.79 s-1 for NADPH [Pereira 2004]; 6.08 s-1 for NADPH [Pereira 2004]
Subunits in Staphylococcus aureus: 2 * 26000 + 2 * 41000, tarI encodes an orthologue of the cytidylyltransferase domain of Bcs1 from Haemophilus influenzae and tarJ encodes an analogue of the reductase domain of Bcs1, TarI and TyrJ form a functional CDP-ribitol synthase complex, SDS-PAGE [Pereira 2004]
Molecular weight in Staphylococcus aureus: 26000 Da (2 * 26000 + 2 * 41000, tarI encodes an orthologue of the cytidylyltransferase domain of Bcs1 from Haemophilus influenzae and tarJ encodes an analogue of the reductase domain of Bcs1, TarI and TyrJ form a functional CDP-ribitol synthase complex, SDS-PAGE) [Pereira 2004]; 41000 Da (2 * 26000 + 2 * 41000, tarI encodes an orthologue of the cytidylyltransferase domain of Bcs1 from Haemophilus influenzae and tarJ encodes an analogue of the reductase domain of Bcs1, TarI and TyrJ form a functional CDP-ribitol synthase complex, SDS-PAGE) [Pereira 2004]; 129000 Da (calculation from gel filtration and sedimentation velocity data) [Pereira 2004]
Cloning in Staphylococcus aureus: overexpression of TarI and TarJ individually from their respective genes using the T7 expression system [Pereira 2004]
Names used in Staphylococcus aureus: TarIJ [Pereira 2004]

Protein in Streptococcus pneumoniae: tarJ (Q8DPI3) [Baur 2009]
Substrates and products in Streptococcus pneumoniae: D-ribulose 5-phosphate + NADPH + H+ -> D-ribitol 5-phosphate + NADP+ [Baur 2009]
Cofactors in Streptococcus pneumoniae: NADH is not consumed in the presence of Spr1148-His and ribulose 5-phosphate [Baur 2009]; NADPH [Baur 2009]
KM in Streptococcus pneumoniae: 0.061 mM for D-ribulose 5-phosphate [Baur 2009]
kcat in Streptococcus pneumoniae: 0.5 s-1 for D-ribulose 5-phosphate [Baur 2009]
Storage in Streptococcus pneumoniae: -20°C [Baur 2009]
Cloning in Streptococcus pneumoniae: spr1148 gene amplified, inserted into plasmid pJFK118EH and transformed into competent cells of Escherichia coli DH5alpha. Plasmid pJFK118EH1148 isolated and insert with the spr1148 gene cut off by restriction enzymes NdeI and SacI. Fragment ligated into the overexpression plasmid pET28a(+) to generate plasmid pET1148. The plasmid transformed into Escherichia coli BL21(DE3) for overexpression of spr1148 [Baur 2009]
Purification in Streptococcus pneumoniae: by gel filtration [Baur 2009]
Names used in Streptococcus pneumoniae: TarJ [Baur 2009]

References:
[Follens 1999] Follens, A.; Veiga-da-Cunha, M.; Merckx, R.; van Schaftingen, E.; van Eldere, J. acs1 of Haemophilus influenzae type a capsulation locus region II encodes a bifunctional ribulose 5-phosphate reductase- CDP-ribitol pyrophosphorylase (1999), J. Bacteriol., 181, 2001-2007.
[Zolli 2001] Zolli, M.; Kobric, D.J.; Brown, E.D. Reduction precedes cytidylyl transfer without substrate channeling in distinct active sites of the bifunctional CDP-ribitol synthase from Haemophilus influenzae (2001), Biochemistry, 40, 5041-5048.
[Pereira 2004] Pereira, M.P.; Brown, E.D. Bifunctional catalysis by CDP-ribitol synthase: convergent recruitment of the reductase and cytidylyltransferase activities in Haemophilus influenzae and Staphylococcus aureus (2004), Biochemistry, 43, 11802-11812.
[Baur 2009] Baur, S.; Marles-Wright, J.; Buckenmaier, S.; Lewis, R.J.; Vollmer, W. Synthesis of CDP-activated ribitol for teichoic acid precursors in Streptococcus pneumoniae (2009), J. Bacteriol., 191, 1200-1210.